Tretinoin (part 8 of 10)
Mus musculus, Comparative Toxicogenomics Database, MeSH D014212

- [mono-(2-ethylhexyl)phthalate co-treated with Tretinoin] results in decreased expression of RASGEF1C mRNA (PMID 36189433)
- [mono-(2-ethylhexyl)phthalate co-treated with Tretinoin] results in increased expression of RASSF10 mRNA (PMID 36189433)
- [mono-(2-ethylhexyl)phthalate co-treated with Tretinoin] results in decreased expression of RASSF4 mRNA (PMID 36189433)
- Tretinoin inhibits the reaction [RB1 protein binds to RETN promoter] (PMID 15047602)
- [mono-(2-ethylhexyl)phthalate co-treated with Tretinoin] results in increased expression of RBKS mRNA (PMID 36189433)
- [mono-(2-ethylhexyl)phthalate co-treated with Tretinoin] results in decreased expression of RBM24 mRNA (PMID 36189433)
- [bisphenol S co-treated with Tretinoin] results in decreased expression of RBM38 mRNA (PMID 30951980)
- [mono-(2-ethylhexyl)phthalate co-treated with Tretinoin] results in increased expression of RBM44 mRNA (PMID 36189433)
- [mono-(2-ethylhexyl)phthalate co-treated with Tretinoin] results in increased expression of RBP1 mRNA (PMID 36189433)
- [bisphenol A co-treated with Tretinoin] results in decreased expression of RBP4 mRNA (PMID 30951980)
- [mono-(2-ethylhexyl)phthalate co-treated with Tretinoin] results in decreased expression of RBPJL mRNA (PMID 36189433)
- [bisphenol F co-treated with Tretinoin] results in decreased expression of RBPMS mRNA (PMID 30951980)
- [mono-(2-ethylhexyl)phthalate co-treated with Tretinoin] results in increased expression of REC8 mRNA (PMID 36189433)
- Tretinoin affects the reaction [RELA protein binds to SLC11A2 promoter] (PMID 16232120)
- Tretinoin inhibits the reaction [Carbon Tetrachloride results in increased activity of RELA protein] (PMID 18397230)
- [bisphenol A co-treated with Tretinoin] results in decreased expression of RELN mRNA (PMID 30951980)
- [mono-(2-ethylhexyl)phthalate co-treated with Tretinoin] results in decreased expression of REM2 mRNA (PMID 36189433)
- [bisphenol S co-treated with Tretinoin] results in decreased expression of REX2 mRNA (PMID 30951980)
- [mono-(2-ethylhexyl)phthalate co-treated with Tretinoin] results in decreased expression of RGCC mRNA (PMID 36189433)
- [mono-(2-ethylhexyl)phthalate co-treated with Tretinoin] results in decreased expression of RGS16 mRNA (PMID 36189433)
- [bisphenol F co-treated with Tretinoin] results in decreased expression of RHOC mRNA (PMID 30951980)
- [mono-(2-ethylhexyl)phthalate co-treated with Tretinoin] results in decreased expression of RHOX10 mRNA (PMID 36189433)
- [mono-(2-ethylhexyl)phthalate co-treated with Tretinoin] results in increased expression of RHOX13 mRNA (PMID 36189433)
- [mono-(2-ethylhexyl)phthalate co-treated with Tretinoin] results in increased expression of RHOX2A mRNA (PMID 36189433)
- [bisphenol A co-treated with Tretinoin] results in increased expression of RHOX6 mRNA (PMID 30951980)
- [mono-(2-ethylhexyl)phthalate co-treated with Tretinoin] results in decreased expression of RHOX8 mRNA (PMID 36189433)
- [bisphenol A co-treated with Tretinoin] results in increased expression of RHOX9 mRNA (PMID 30951980)
- [mono-(2-ethylhexyl)phthalate co-treated with Tretinoin] results in increased expression of RHOX9 mRNA (PMID 36189433)
- [mono-(2-ethylhexyl)phthalate co-treated with Tretinoin] results in decreased expression of RIMS4 mRNA (PMID 36189433)
- [mono-(2-ethylhexyl)phthalate co-treated with Tretinoin] results in decreased expression of RIPOR3 mRNA (PMID 36189433)
- [bisphenol A co-treated with Tretinoin] results in decreased expression of RN28S1 mRNA (PMID 30951980)
- [bisphenol F co-treated with Tretinoin] results in decreased expression of RN28S1 mRNA (PMID 30951980)
- [bisphenol A co-treated with Tretinoin] results in decreased expression of RN45S mRNA (PMID 30951980)
- [bisphenol F co-treated with Tretinoin] results in decreased expression of RNASET2B mRNA (PMID 30951980)
- [mono-(2-ethylhexyl)phthalate co-treated with Tretinoin] results in decreased expression of RNF112 mRNA (PMID 36189433)
- [bisphenol F co-treated with Tretinoin] results in decreased expression of RNF128 mRNA (PMID 30951980)
- [mono-(2-ethylhexyl)phthalate co-treated with Tretinoin] results in decreased expression of RNF152 mRNA (PMID 36189433)
- [mono-(2-ethylhexyl)phthalate co-treated with Tretinoin] results in decreased expression of RNF207 mRNA (PMID 36189433)
- [mono-(2-ethylhexyl)phthalate co-treated with Tretinoin] results in increased expression of RNF222 mRNA (PMID 36189433)
- RNF7 protein results in decreased susceptibility to Tretinoin (PMID 22110742)
- [mono-(2-ethylhexyl)phthalate co-treated with Tretinoin] results in decreased expression of ROBO2 mRNA (PMID 36189433)
- [bisphenol A co-treated with Tretinoin] results in decreased expression of ROR1 mRNA (PMID 30951980)
- [bisphenol F co-treated with Tretinoin] results in decreased expression of ROR1 mRNA (PMID 30951980)
- [bisphenol S co-treated with Tretinoin] results in decreased expression of ROR1 mRNA (PMID 30951980)
- [bisphenol A co-treated with Tretinoin] results in decreased expression of ROR2 mRNA (PMID 30951980)
- [bisphenol F co-treated with Tretinoin] results in decreased expression of ROR2 mRNA (PMID 30951980)
- [bisphenol S co-treated with Tretinoin] results in decreased expression of ROR2 mRNA (PMID 30951980)
- [mono-(2-ethylhexyl)phthalate co-treated with Tretinoin] results in decreased expression of RORB mRNA (PMID 36189433)
- [mono-(2-ethylhexyl)phthalate co-treated with Tretinoin] results in decreased expression of RPH3A mRNA (PMID 36189433)
- [bisphenol A co-treated with Tretinoin] results in increased expression of RPL30 mRNA (PMID 30951980)
- [bisphenol F co-treated with Tretinoin] results in increased expression of RPL37RT mRNA (PMID 30951980)
- [mono-(2-ethylhexyl)phthalate co-treated with Tretinoin] results in increased expression of RPL3L mRNA (PMID 36189433)
- [bisphenol A co-treated with Tretinoin] results in decreased expression of RPLP2-PS1 mRNA (PMID 30951980)
- [mono-(2-ethylhexyl)phthalate co-treated with Tretinoin] results in decreased expression of RPRML mRNA (PMID 36189433)
- [bisphenol F co-treated with Tretinoin] results in decreased expression of RPS15A-PS4 mRNA (PMID 30951980)
- [bisphenol F co-treated with Tretinoin] results in increased expression of RPS15A-PS6 mRNA (PMID 30951980)
- [bisphenol S co-treated with Tretinoin] results in increased expression of RPS15A-PS6 mRNA (PMID 30951980)
- [bisphenol A co-treated with Tretinoin] results in decreased expression of RPS29 mRNA (PMID 30951980)
- [mono-(2-ethylhexyl)phthalate co-treated with Tretinoin] results in decreased expression of RRAD mRNA (PMID 36189433)
- [mono-(2-ethylhexyl)phthalate co-treated with Tretinoin] results in increased expression of RSG1 mRNA (PMID 36189433)
- [mono-(2-ethylhexyl)phthalate co-treated with Tretinoin] results in decreased expression of RSPH1 mRNA (PMID 36189433)
- [mono-(2-ethylhexyl)phthalate co-treated with Tretinoin] results in decreased expression of RTL3 mRNA (PMID 36189433)
- [mono-(2-ethylhexyl)phthalate co-treated with Tretinoin] results in decreased expression of RTN4R mRNA (PMID 36189433)
- [mono-(2-ethylhexyl)phthalate co-treated with Tretinoin] results in decreased expression of RUFY4 mRNA (PMID 36189433)
- [bisphenol F co-treated with Tretinoin] results in decreased expression of RUNX1 mRNA (PMID 30951980)
- [mono-(2-ethylhexyl)phthalate co-treated with Tretinoin] results in increased expression of RUNX1 mRNA (PMID 36189433)
- [bisphenol F co-treated with Tretinoin] results in increased expression of RXRG mRNA (PMID 30951980)
- [bisphenol S co-treated with Tretinoin] results in increased expression of RXRG mRNA (PMID 30951980)
- [bisphenol F co-treated with Tretinoin] results in decreased expression of S100A10 mRNA (PMID 30951980)
- [bisphenol F co-treated with Tretinoin] results in decreased expression of S100A11 mRNA (PMID 30951980)
- [bisphenol A co-treated with Tretinoin] results in decreased expression of S100A6 mRNA (PMID 30951980)
- [bisphenol F co-treated with Tretinoin] results in decreased expression of S100A6 mRNA (PMID 30951980)
- [bisphenol S co-treated with Tretinoin] results in decreased expression of S100A6 mRNA (PMID 30951980)
- [bisphenol F co-treated with Tretinoin] results in decreased expression of S1PR3 mRNA (PMID 30951980)
- [mono-(2-ethylhexyl)phthalate co-treated with Tretinoin] results in increased expression of SAMD5 mRNA (PMID 36189433)
- [bisphenol F co-treated with Tretinoin] results in decreased expression of SARDH mRNA (PMID 30951980)
- [mono-(2-ethylhexyl)phthalate co-treated with Tretinoin] results in increased expression of SBK3 mRNA (PMID 36189433)
- [bisphenol A co-treated with Tretinoin] results in decreased expression of SCARF2 mRNA (PMID 30951980)
- [bisphenol F co-treated with Tretinoin] results in decreased expression of SCARF2 mRNA (PMID 30951980)
- [bisphenol S co-treated with Tretinoin] results in decreased expression of SCARF2 mRNA (PMID 30951980)
- [mono-(2-ethylhexyl)phthalate co-treated with Tretinoin] results in increased expression of SCIN mRNA (PMID 36189433)
- [mono-(2-ethylhexyl)phthalate co-treated with Tretinoin] results in decreased expression of SCN10A mRNA (PMID 36189433)
- [mono-(2-ethylhexyl)phthalate co-treated with Tretinoin] results in increased expression of SCN3B mRNA (PMID 36189433)
- [mono-(2-ethylhexyl)phthalate co-treated with Tretinoin] results in decreased expression of SCT mRNA (PMID 36189433)
- [mono-(2-ethylhexyl)phthalate co-treated with Tretinoin] results in increased expression of SCUBE2 mRNA (PMID 36189433)
- SDR16C6 protein results in increased chemical synthesis of Tretinoin (PMID 27793605)
- [bisphenol F co-treated with Tretinoin] results in decreased expression of SEC24D mRNA (PMID 30951980)
- [mono-(2-ethylhexyl)phthalate co-treated with Tretinoin] results in decreased expression of SEL1L3 mRNA (PMID 36189433)
- [bisphenol F co-treated with Tretinoin] results in decreased expression of SEMA3E mRNA (PMID 30951980)
- [bisphenol S co-treated with Tretinoin] results in decreased expression of SEMA3E mRNA (PMID 30951980)
- [mono-(2-ethylhexyl)phthalate co-treated with Tretinoin] results in decreased expression of SEMA3G mRNA (PMID 36189433)
- [mono-(2-ethylhexyl)phthalate co-treated with Tretinoin] results in increased expression of SEPT12 mRNA (PMID 36189433)
- [mono-(2-ethylhexyl)phthalate co-treated with Tretinoin] results in decreased expression of SERPINA12 mRNA (PMID 36189433)
- [mono-(2-ethylhexyl)phthalate co-treated with Tretinoin] results in decreased expression of SERPINA16 mRNA (PMID 36189433)
- [mono-(2-ethylhexyl)phthalate co-treated with Tretinoin] results in decreased expression of SERPINA3A mRNA (PMID 36189433)
- [mono-(2-ethylhexyl)phthalate co-treated with Tretinoin] results in decreased expression of SERPINA5 mRNA (PMID 36189433)
- [mono-(2-ethylhexyl)phthalate co-treated with Tretinoin] results in decreased expression of SERPINB1A mRNA (PMID 36189433)
- [mono-(2-ethylhexyl)phthalate co-treated with Tretinoin] results in decreased expression of SERPINB1B mRNA (PMID 36189433)
- [bisphenol F co-treated with Tretinoin] results in decreased expression of SERPINE1 mRNA (PMID 30951980)
- [bisphenol A co-treated with Tretinoin] results in decreased expression of SERPINE2 mRNA (PMID 30951980)
- [bisphenol F co-treated with Tretinoin] results in decreased expression of SERPINE2 mRNA (PMID 30951980)
- [bisphenol A co-treated with Tretinoin] results in decreased expression of SERPINF1 mRNA (PMID 30951980)
- [bisphenol F co-treated with Tretinoin] results in decreased expression of SERPINF1 mRNA (PMID 30951980)
- [bisphenol F co-treated with Tretinoin] results in decreased expression of SERPINH1 mRNA (PMID 30951980)
- [mono-(2-ethylhexyl)phthalate co-treated with Tretinoin] results in decreased expression of SERTM1 mRNA (PMID 36189433)
- [mono-(2-ethylhexyl)phthalate co-treated with Tretinoin] results in increased expression of SERTM2 mRNA (PMID 36189433)
- [mono-(2-ethylhexyl)phthalate co-treated with Tretinoin] results in decreased expression of SEZ6 mRNA (PMID 36189433)
- [bisphenol A co-treated with Tretinoin] results in decreased expression of SFN mRNA (PMID 30951980)
- [bisphenol F co-treated with Tretinoin] results in decreased expression of SFN mRNA (PMID 30951980)
- [bisphenol S co-treated with Tretinoin] results in decreased expression of SFN mRNA (PMID 30951980)
- [mono-(2-ethylhexyl)phthalate co-treated with Tretinoin] results in decreased expression of SFN mRNA (PMID 36189433)
- [bisphenol S co-treated with Tretinoin] results in decreased expression of SFT2D1 mRNA (PMID 30951980)
- [mono-(2-ethylhexyl)phthalate co-treated with Tretinoin] results in increased expression of SFTPC mRNA (PMID 36189433)
- [mono-(2-ethylhexyl)phthalate co-treated with Tretinoin] results in decreased expression of SGCD mRNA (PMID 36189433)
- [mono-(2-ethylhexyl)phthalate co-treated with Tretinoin] results in decreased expression of SGCG mRNA (PMID 36189433)
- 3,3'-dichlorobiphenyl affects the reaction [Tretinoin affects the expression of SGPP1 mRNA] (PMID 34627992)
- [mono-(2-ethylhexyl)phthalate co-treated with Tretinoin] results in decreased expression of SGPP2 mRNA (PMID 36189433)
- [mono-(2-ethylhexyl)phthalate co-treated with Tretinoin] results in increased expression of SH2D2A mRNA (PMID 36189433)
- [mono-(2-ethylhexyl)phthalate co-treated with Tretinoin] results in decreased expression of SH3BGR mRNA (PMID 36189433)
- [mono-(2-ethylhexyl)phthalate co-treated with Tretinoin] results in increased expression of SH3BP5 mRNA (PMID 36189433)
- [mono-(2-ethylhexyl)phthalate co-treated with Tretinoin] results in decreased expression of SH3RF2 mRNA (PMID 36189433)
- [mono-(2-ethylhexyl)phthalate co-treated with Tretinoin] results in increased expression of SHBG mRNA (PMID 36189433)
- [mono-(2-ethylhexyl)phthalate co-treated with Tretinoin] results in decreased expression of SHC3 mRNA (PMID 36189433)
- [mono-(2-ethylhexyl)phthalate co-treated with Tretinoin] results in increased expression of SHISA3 mRNA (PMID 36189433)
- [mono-(2-ethylhexyl)phthalate co-treated with Tretinoin] results in decreased expression of SHISA6 mRNA (PMID 36189433)
- [mono-(2-ethylhexyl)phthalate co-treated with Tretinoin] results in increased expression of SHISA9 mRNA (PMID 36189433)
- [mono-(2-ethylhexyl)phthalate co-treated with Tretinoin] results in decreased expression of SIDT1 mRNA (PMID 36189433)
- [mono-(2-ethylhexyl)phthalate co-treated with Tretinoin] results in decreased expression of SKOR1 mRNA (PMID 36189433)
- [mono-(2-ethylhexyl)phthalate co-treated with Tretinoin] results in decreased expression of SLC12A1 mRNA (PMID 36189433)
- [bisphenol F co-treated with Tretinoin] results in decreased expression of SLC12A4 mRNA (PMID 30951980)
- [mono-(2-ethylhexyl)phthalate co-treated with Tretinoin] results in decreased expression of SLC13A2 mRNA (PMID 36189433)
- [mono-(2-ethylhexyl)phthalate co-treated with Tretinoin] results in decreased expression of SLC13A2OS mRNA (PMID 36189433)
- [mono-(2-ethylhexyl)phthalate co-treated with Tretinoin] results in increased expression of SLC16A10 mRNA (PMID 36189433)
- [bisphenol A co-treated with Tretinoin] results in increased expression of SLC16A3 mRNA (PMID 30951980)
- [mono-(2-ethylhexyl)phthalate co-treated with Tretinoin] results in increased expression of SLC16A5 mRNA (PMID 36189433)
- [bisphenol A co-treated with Tretinoin] results in decreased expression of SLC16A6 mRNA (PMID 30951980)
- [mono-(2-ethylhexyl)phthalate co-treated with Tretinoin] results in increased expression of SLC16A8 mRNA (PMID 36189433)
- [mono-(2-ethylhexyl)phthalate co-treated with Tretinoin] results in increased expression of SLC22A4 mRNA (PMID 36189433)
- [mono-(2-ethylhexyl)phthalate co-treated with Tretinoin] results in increased expression of SLC25A34 mRNA (PMID 36189433)
- [mono-(2-ethylhexyl)phthalate co-treated with Tretinoin] results in decreased expression of SLC25A45 mRNA (PMID 36189433)
- [mono-(2-ethylhexyl)phthalate co-treated with Tretinoin] results in decreased expression of SLC25A48 mRNA (PMID 36189433)
- [mono-(2-ethylhexyl)phthalate co-treated with Tretinoin] results in decreased expression of SLC26A5 mRNA (PMID 36189433)
- [mono-(2-ethylhexyl)phthalate co-treated with Tretinoin] results in increased expression of SLC27A2 mRNA (PMID 36189433)
- [mono-(2-ethylhexyl)phthalate co-treated with Tretinoin] results in increased expression of SLC2A12 mRNA (PMID 36189433)
- [bisphenol S co-treated with Tretinoin] results in decreased expression of SLC2A8 mRNA (PMID 30951980)
- [mono-(2-ethylhexyl)phthalate co-treated with Tretinoin] results in decreased expression of SLC32A1 mRNA (PMID 36189433)
- [mono-(2-ethylhexyl)phthalate co-treated with Tretinoin] results in decreased expression of SLC34A2 mRNA (PMID 36189433)
- [mono-(2-ethylhexyl)phthalate co-treated with Tretinoin] results in decreased expression of SLC35F1 mRNA (PMID 36189433)
- [bisphenol A co-treated with Tretinoin] results in decreased expression of SLC38A4 mRNA (PMID 30951980)
- [bisphenol F co-treated with Tretinoin] results in decreased expression of SLC38A4 mRNA (PMID 30951980)
- [bisphenol S co-treated with Tretinoin] results in decreased expression of SLC38A4 mRNA (PMID 30951980)
- [bisphenol S co-treated with Tretinoin] results in decreased expression of SLC40A1 mRNA (PMID 30951980)
- [mono-(2-ethylhexyl)phthalate co-treated with Tretinoin] results in increased expression of SLC44A3 mRNA (PMID 36189433)
- [mono-(2-ethylhexyl)phthalate co-treated with Tretinoin] results in increased expression of SLC45A4 mRNA (PMID 36189433)
- [bisphenol F co-treated with Tretinoin] results in decreased expression of SLC4A11 mRNA (PMID 30951980)
- [mono-(2-ethylhexyl)phthalate co-treated with Tretinoin] results in increased expression of SLC52A3 mRNA (PMID 36189433)
- [bisphenol F co-treated with Tretinoin] results in increased expression of SLC6A11 mRNA (PMID 30951980)
- [mono-(2-ethylhexyl)phthalate co-treated with Tretinoin] results in increased expression of SLC6A14 mRNA (PMID 36189433)
- [mono-(2-ethylhexyl)phthalate co-treated with Tretinoin] results in decreased expression of SLC6A15 mRNA (PMID 36189433)
- [mono-(2-ethylhexyl)phthalate co-treated with Tretinoin] results in increased expression of SLC6A4 mRNA (PMID 36189433)
- [mono-(2-ethylhexyl)phthalate co-treated with Tretinoin] results in decreased expression of SLC7A10 mRNA (PMID 36189433)
- [mono-(2-ethylhexyl)phthalate co-treated with Tretinoin] results in increased expression of SLC7A3 mRNA (PMID 36189433)
- [mono-(2-ethylhexyl)phthalate co-treated with Tretinoin] results in increased expression of SLC8B1 mRNA (PMID 36189433)
- [mono-(2-ethylhexyl)phthalate co-treated with Tretinoin] results in increased expression of SLC9A2 mRNA (PMID 36189433)
- [mono-(2-ethylhexyl)phthalate co-treated with Tretinoin] results in decreased expression of SLC9A3 mRNA (PMID 36189433)
- [mono-(2-ethylhexyl)phthalate co-treated with Tretinoin] results in decreased expression of SLC9A4 mRNA (PMID 36189433)
- [bisphenol F co-treated with Tretinoin] results in decreased expression of SLC9A8 mRNA (PMID 30951980)
- [mono-(2-ethylhexyl)phthalate co-treated with Tretinoin] results in decreased expression of SLC9A9 mRNA (PMID 36189433)
- [bisphenol A co-treated with Tretinoin] results in decreased expression of SLCO2A1 mRNA (PMID 30951980)
- [bisphenol F co-treated with Tretinoin] results in decreased expression of SLCO2A1 mRNA (PMID 30951980)
- [bisphenol S co-treated with Tretinoin] results in decreased expression of SLCO2A1 mRNA (PMID 30951980)
- [mono-(2-ethylhexyl)phthalate co-treated with Tretinoin] results in increased expression of SLCO2B1 mRNA (PMID 36189433)
- [mono-(2-ethylhexyl)phthalate co-treated with Tretinoin] results in increased expression of SLITRK1 mRNA (PMID 36189433)
- [mono-(2-ethylhexyl)phthalate co-treated with Tretinoin] results in decreased expression of SLITRK2 mRNA (PMID 36189433)
- [mono-(2-ethylhexyl)phthalate co-treated with Tretinoin] results in increased expression of SLITRK4 mRNA (PMID 36189433)
- [mono-(2-ethylhexyl)phthalate co-treated with Tretinoin] results in decreased expression of SLITRK5 mRNA (PMID 36189433)
- [bisphenol S co-treated with Tretinoin] results in decreased expression of SMAD6 mRNA (PMID 30951980)
- [mono-(2-ethylhexyl)phthalate co-treated with Tretinoin] results in increased expression of SMC1B mRNA (PMID 36189433)
- [bisphenol F co-treated with Tretinoin] results in decreased expression of SMCO1 mRNA (PMID 30951980)
- [bisphenol A co-treated with Tretinoin] results in decreased expression of SMOC2 mRNA (PMID 30951980)
- [bisphenol F co-treated with Tretinoin] results in decreased expression of SMOC2 mRNA (PMID 30951980)
- [bisphenol S co-treated with Tretinoin] results in decreased expression of SMOC2 mRNA (PMID 30951980)
- [mono-(2-ethylhexyl)phthalate co-treated with Tretinoin] results in decreased expression of SNAP25 mRNA (PMID 36189433)
- [bisphenol A co-treated with Tretinoin] results in increased expression of SNHG11 mRNA (PMID 30951980)
- [bisphenol F co-treated with Tretinoin] results in decreased expression of SNHG11 mRNA (PMID 30951980)
- TNF protein promotes the reaction [Tretinoin results in decreased phosphorylation of SNRNP70 protein] (PMID 10022522)
- [mono-(2-ethylhexyl)phthalate co-treated with Tretinoin] results in increased expression of SNTB1 mRNA (PMID 36189433)
- [bisphenol F co-treated with Tretinoin] results in decreased expression of SNURF mRNA (PMID 30951980)
- [bisphenol S co-treated with Tretinoin] results in decreased expression of SNURF mRNA (PMID 30951980)
- [mono-(2-ethylhexyl)phthalate co-treated with Tretinoin] results in decreased expression of SOCS2 mRNA (PMID 36189433)
- [bisphenol F co-treated with Tretinoin] results in decreased expression of SOHLH2 mRNA (PMID 30951980)
- [mono-(2-ethylhexyl)phthalate co-treated with Tretinoin] results in increased expression of SOHLH2 mRNA (PMID 36189433)
- [mono-(2-ethylhexyl)phthalate co-treated with Tretinoin] results in decreased expression of SOSTDC1 mRNA (PMID 36189433)
- [mono-(2-ethylhexyl)phthalate co-treated with Tretinoin] results in increased expression of SOWAHD mRNA (PMID 36189433)
- SOX11 protein promotes the reaction [Tretinoin results in increased expression of TANK mRNA] (PMID 17055661)
- [bisphenol F co-treated with Tretinoin] results in increased expression of SOX14 mRNA (PMID 30951980)
- Tretinoin results in decreased expression of and results in increased degradation of SOX2 protein (PMID 30442713)
- [mono-(2-ethylhexyl)phthalate co-treated with Tretinoin] results in increased expression of SOX2OT mRNA (PMID 36189433)
- [mono-(2-ethylhexyl)phthalate co-treated with Tretinoin] results in increased expression of SOX3 mRNA (PMID 36189433)
- [mono-(2-ethylhexyl)phthalate co-treated with Tretinoin] results in increased expression of SOX7 mRNA (PMID 36189433)
- [mono-(2-ethylhexyl)phthalate co-treated with Tretinoin] results in increased expression of SOX9 mRNA (PMID 36189433)
- [bisphenol F co-treated with Tretinoin] results in decreased expression of SPARC mRNA (PMID 30951980)
- [bisphenol S co-treated with Tretinoin] results in decreased expression of SPARC mRNA (PMID 30951980)
- Tretinoin promotes the reaction [Trinitrobenzenesulfonic Acid results in increased expression of SPARC mRNA] (PMID 17994277)
- [mono-(2-ethylhexyl)phthalate co-treated with Tretinoin] results in decreased expression of SPATA21 mRNA (PMID 36189433)
- [bisphenol F co-treated with Tretinoin] results in decreased expression of SPHKAP mRNA (PMID 30951980)
- [bisphenol S co-treated with Tretinoin] results in decreased expression of SPHKAP mRNA (PMID 30951980)
- [mono-(2-ethylhexyl)phthalate co-treated with Tretinoin] results in increased expression of SPIC mRNA (PMID 36189433)
- [bisphenol A co-treated with Tretinoin] results in decreased expression of SPINT1 mRNA (PMID 30951980)
- [bisphenol F co-treated with Tretinoin] results in decreased expression of SPINT1 mRNA (PMID 30951980)
- [bisphenol S co-treated with Tretinoin] results in decreased expression of SPINT1 mRNA (PMID 30951980)
- [bisphenol F co-treated with Tretinoin] results in decreased expression of SPINT2 mRNA (PMID 30951980)
- [mono-(2-ethylhexyl)phthalate co-treated with Tretinoin] results in decreased expression of SPN mRNA (PMID 36189433)
- [bisphenol S co-treated with Tretinoin] results in decreased expression of SPNS1 mRNA (PMID 30951980)
- [mono-(2-ethylhexyl)phthalate co-treated with Tretinoin] results in decreased expression of SPOCD1 mRNA (PMID 36189433)
- [mono-(2-ethylhexyl)phthalate co-treated with Tretinoin] results in increased expression of SPON2 mRNA (PMID 36189433)
- [bisphenol A co-treated with Tretinoin] results in decreased expression of SPP1 mRNA (PMID 30951980)
- [bisphenol F co-treated with Tretinoin] results in decreased expression of SPP1 mRNA (PMID 30951980)
- [mono-(2-ethylhexyl)phthalate co-treated with Tretinoin] results in increased expression of SPRY4 mRNA (PMID 36189433)
- [mono-(2-ethylhexyl)phthalate co-treated with Tretinoin] results in decreased expression of SPSB1 mRNA (PMID 36189433)
- [mono-(2-ethylhexyl)phthalate co-treated with Tretinoin] results in decreased expression of SPTA1 mRNA (PMID 36189433)
- [mono-(2-ethylhexyl)phthalate co-treated with Tretinoin] results in decreased expression of SPTBN5 mRNA (PMID 36189433)
- AGN 193109 inhibits the reaction [Tretinoin results in increased expression of SREBF1 mRNA] (PMID 16505366)
- [bisphenol A co-treated with Tretinoin] results in decreased expression of SRGN mRNA (PMID 30951980)
- [bisphenol F co-treated with Tretinoin] results in decreased expression of SRGN mRNA (PMID 30951980)
- [mono-(2-ethylhexyl)phthalate co-treated with Tretinoin] results in decreased expression of SSPO mRNA (PMID 36189433)
- [mono-(2-ethylhexyl)phthalate co-treated with Tretinoin] results in decreased expression of SSTR3 mRNA (PMID 36189433)
- [bisphenol A co-treated with Tretinoin] results in decreased expression of ST14 mRNA (PMID 30951980)
- [bisphenol F co-treated with Tretinoin] results in decreased expression of ST14 mRNA (PMID 30951980)
- [bisphenol S co-treated with Tretinoin] results in decreased expression of ST14 mRNA (PMID 30951980)
- [mono-(2-ethylhexyl)phthalate co-treated with Tretinoin] results in increased expression of ST6GALNAC3 mRNA (PMID 36189433)
- 3,3'-dichlorobiphenyl affects the reaction [Tretinoin affects the expression of ST8SIA5 mRNA] (PMID 34627992)
- [mono-(2-ethylhexyl)phthalate co-treated with Tretinoin] results in decreased expression of ST8SIA5 mRNA (PMID 36189433)
- [mono-(2-ethylhexyl)phthalate co-treated with Tretinoin] results in increased expression of ST8SIA6 mRNA (PMID 36189433)
- [mono-(2-ethylhexyl)phthalate co-treated with Tretinoin] results in increased expression of STAC2 mRNA (PMID 36189433)
- U 0126 inhibits the reaction [Tretinoin affects the localization of STAT3 protein] (PMID 17026715)
- [mono-(2-ethylhexyl)phthalate co-treated with Tretinoin] results in decreased expression of STC2 mRNA (PMID 36189433)
- [mono-(2-ethylhexyl)phthalate co-treated with Tretinoin] results in decreased expression of STEAP4 mRNA (PMID 36189433)
- [mono-(2-ethylhexyl)phthalate co-treated with Tretinoin] results in increased expression of STIM1 mRNA (PMID 36189433)
- [mono-(2-ethylhexyl)phthalate co-treated with Tretinoin] results in decreased expression of STK32A mRNA (PMID 36189433)
- [mono-(2-ethylhexyl)phthalate co-treated with Tretinoin] results in increased expression of STK32C mRNA (PMID 36189433)
